Organism: Homo sapiens

Regulation collected from pathway and interaction resources:
- BIRC6+RPS27A complex activates [this gene product] [SIGNOR; PMID 34199813]
- BIRC6+UBA52 complex activates [this gene product] [SIGNOR; PMID 34199813]
- BIRC6+UBB complex activates [this gene product] [SIGNOR; PMID 34199813]
- BIRC6+UBC complex activates [this gene product] [SIGNOR; PMID 34199813]
- RPS27A+UBE2A complex activates [this gene product] [SIGNOR; PMID 34199813]
- RPS27A+UBE2B complex activates [this gene product] [SIGNOR; PMID 34199813]
- RPS27A+UBE2C complex activates [this gene product] [SIGNOR; PMID 34199813]
- RPS27A+UBE2D1 complex activates [this gene product] [SIGNOR; PMID 34199813]
- RPS27A+UBE2D2 complex activates [this gene product] [SIGNOR; PMID 34199813]
- RPS27A+UBE2D3 complex activates [this gene product] [SIGNOR; PMID 34199813]
- RPS27A+UBE2D4 complex activates [this gene product] [SIGNOR; PMID 34199813]
- RPS27A+UBE2E1 complex activates [this gene product] [SIGNOR; PMID 34199813]
- RPS27A+UBE2E2 complex activates [this gene product] [SIGNOR; PMID 34199813]
- RPS27A+UBE2E3 complex activates [this gene product] [SIGNOR; PMID 34199813]
- RPS27A+UBE2G1 complex activates [this gene product] [SIGNOR; PMID 34199813]
- RPS27A+UBE2G2 complex activates [this gene product] [SIGNOR; PMID 34199813]
- RPS27A+UBE2H complex activates [this gene product] [SIGNOR; PMID 34199813]
- RPS27A+UBE2I complex activates [this gene product] [SIGNOR; PMID 34199813]
- RPS27A+UBE2J1 complex activates [this gene product] [SIGNOR; PMID 34199813]
- RPS27A+UBE2J2 complex activates [this gene product] [SIGNOR; PMID 34199813]
- RPS27A+UBE2K complex activates [this gene product] [SIGNOR; PMID 34199813]
- RPS27A+UBE2L3 complex activates [this gene product] [SIGNOR; PMID 34199813]
- RPS27A+UBE2L5 complex activates [this gene product] [SIGNOR; PMID 34199813]
- RPS27A+UBE2L6 complex activates [this gene product] [SIGNOR; PMID 34199813]
- RPS27A+UBE2M complex activates [this gene product] [SIGNOR; PMID 34199813]
- RPS27A+UBE2N complex activates [this gene product] [SIGNOR; PMID 34199813]
- RPS27A+UBE2NL complex activates [this gene product] [SIGNOR; PMID 34199813]
- RPS27A+UBE2Q1 complex activates [this gene product] [SIGNOR; PMID 34199813]
- RPS27A+UBE2Q2 complex activates [this gene product] [SIGNOR; PMID 34199813]
- RPS27A+UBE2R2 complex activates [this gene product] [SIGNOR; PMID 34199813]
- RPS27A+UBE2S complex activates [this gene product] [SIGNOR; PMID 34199813]
- RPS27A+UBE2T complex activates [this gene product] [SIGNOR; PMID 34199813]
- RPS27A+UBE2U complex activates [this gene product] [SIGNOR; PMID 34199813]
- RPS27A+UBE2V1 complex activates [this gene product] [SIGNOR; PMID 34199813]
- RPS27A+UBE2V2 complex activates [this gene product] [SIGNOR; PMID 34199813]
- RPS27A+UBE2W complex activates [this gene product] [SIGNOR; PMID 34199813]
- RPS27A+UBE2Z complex activates [this gene product] [SIGNOR; PMID 34199813]
- UBA52+UBE2A complex activates [this gene product] [SIGNOR; PMID 34199813]
- UBA52+UBE2B complex activates [this gene product] [SIGNOR; PMID 34199813]
- UBA52+UBE2C complex activates [this gene product] [SIGNOR; PMID 34199813]
- UBA52+UBE2D1 complex activates [this gene product] [SIGNOR; PMID 34199813]
- UBA52+UBE2D2 complex activates [this gene product] [SIGNOR; PMID 34199813]
- UBA52+UBE2D3 complex activates [this gene product] [SIGNOR; PMID 34199813]
- UBA52+UBE2D4 complex activates [this gene product] [SIGNOR; PMID 34199813]
- UBA52+UBE2E1 complex activates [this gene product] [SIGNOR; PMID 34199813]
- UBA52+UBE2E2 complex activates [this gene product] [SIGNOR; PMID 34199813]
- UBA52+UBE2E3 complex activates [this gene product] [SIGNOR; PMID 34199813]
- UBA52+UBE2G1 complex activates [this gene product] [SIGNOR; PMID 34199813]
- UBA52+UBE2G2 complex activates [this gene product] [SIGNOR; PMID 34199813]
- UBA52+UBE2H complex activates [this gene product] [SIGNOR; PMID 34199813]
- UBA52+UBE2I complex activates [this gene product] [SIGNOR; PMID 34199813]
- UBA52+UBE2J1 complex activates [this gene product] [SIGNOR; PMID 34199813]
- UBA52+UBE2J2 complex activates [this gene product] [SIGNOR; PMID 34199813]
- UBA52+UBE2K complex activates [this gene product] [SIGNOR; PMID 34199813]
- UBA52+UBE2L3 complex activates [this gene product] [SIGNOR; PMID 34199813]
- UBA52+UBE2L5 complex activates [this gene product] [SIGNOR; PMID 34199813]
- UBA52+UBE2L6 complex activates [this gene product] [SIGNOR; PMID 34199813]
- UBA52+UBE2M complex activates [this gene product] [SIGNOR; PMID 34199813]
- UBA52+UBE2N complex activates [this gene product] [SIGNOR; PMID 34199813]
- UBA52+UBE2NL complex activates [this gene product] [SIGNOR; PMID 34199813]
- UBA52+UBE2Q1 complex activates [this gene product] [SIGNOR; PMID 34199813]
- UBA52+UBE2Q2 complex activates [this gene product] [SIGNOR; PMID 34199813]
- UBA52+UBE2R2 complex activates [this gene product] [SIGNOR; PMID 34199813]
- UBA52+UBE2S complex activates [this gene product] [SIGNOR; PMID 34199813]
- UBA52+UBE2T complex activates [this gene product] [SIGNOR; PMID 34199813]
- UBA52+UBE2U complex activates [this gene product] [SIGNOR; PMID 34199813]
- UBA52+UBE2V1 complex activates [this gene product] [SIGNOR; PMID 34199813]
- UBA52+UBE2V2 complex activates [this gene product] [SIGNOR; PMID 34199813]
- UBA52+UBE2W complex activates [this gene product] [SIGNOR; PMID 34199813]
- UBA52+UBE2Z complex activates [this gene product] [SIGNOR; PMID 34199813]
- UBB+UBE2A complex activates [this gene product] [SIGNOR; PMID 34199813]
- UBB+UBE2B complex activates [this gene product] [SIGNOR; PMID 34199813]
- UBB+UBE2C complex activates [this gene product] [SIGNOR; PMID 34199813]
- UBB+UBE2D1 complex activates [this gene product] [SIGNOR; PMID 34199813]
- UBB+UBE2D2 complex activates [this gene product] [SIGNOR; PMID 34199813]
- UBB+UBE2D3 complex activates [this gene product] [SIGNOR; PMID 34199813]
- UBB+UBE2D4 complex activates [this gene product] [SIGNOR; PMID 34199813]
- UBB+UBE2E1 complex activates [this gene product] [SIGNOR; PMID 34199813]
- UBB+UBE2E2 complex activates [this gene product] [SIGNOR; PMID 34199813]
- UBB+UBE2E3 complex activates [this gene product] [SIGNOR; PMID 34199813]
- UBB+UBE2G1 complex activates [this gene product] [SIGNOR; PMID 34199813]
- UBB+UBE2G2 complex activates [this gene product] [SIGNOR; PMID 34199813]
- UBB+UBE2H complex activates [this gene product] [SIGNOR; PMID 34199813]
- UBB+UBE2I complex activates [this gene product] [SIGNOR; PMID 34199813]
- UBB+UBE2J1 complex activates [this gene product] [SIGNOR; PMID 34199813]
- UBB+UBE2J2 complex activates [this gene product] [SIGNOR; PMID 34199813]
- UBB+UBE2K complex activates [this gene product] [SIGNOR; PMID 34199813]
- UBB+UBE2L3 complex activates [this gene product] [SIGNOR; PMID 34199813]
- UBB+UBE2L5 complex activates [this gene product] [SIGNOR; PMID 34199813]
- UBB+UBE2L6 complex activates [this gene product] [SIGNOR; PMID 34199813]
- UBB+UBE2M complex activates [this gene product] [SIGNOR; PMID 34199813]
- UBB+UBE2N complex activates [this gene product] [SIGNOR; PMID 34199813]
- UBB+UBE2NL complex activates [this gene product] [SIGNOR; PMID 34199813]
- UBB+UBE2Q1 complex activates [this gene product] [SIGNOR; PMID 34199813]
- UBB+UBE2Q2 complex activates [this gene product] [SIGNOR; PMID 34199813]
- UBB+UBE2R2 complex activates [this gene product] [SIGNOR; PMID 34199813]
- UBB+UBE2S complex activates [this gene product] [SIGNOR; PMID 34199813]
- UBB+UBE2T complex activates [this gene product] [SIGNOR; PMID 34199813]
- UBB+UBE2U complex activates [this gene product] [SIGNOR; PMID 34199813]
- UBB+UBE2V1 complex activates [this gene product] [SIGNOR; PMID 34199813]
- UBB+UBE2V2 complex activates [this gene product] [SIGNOR; PMID 34199813]
- UBB+UBE2W complex activates [this gene product] [SIGNOR; PMID 34199813]
- UBB+UBE2Z complex activates [this gene product] [SIGNOR; PMID 34199813]
- UBC+UBE2A complex activates [this gene product] [SIGNOR; PMID 34199813]
- UBC+UBE2B complex activates [this gene product] [SIGNOR; PMID 34199813]
- UBC+UBE2C complex activates [this gene product] [SIGNOR; PMID 34199813]
- UBC+UBE2D1 complex activates [this gene product] [SIGNOR; PMID 34199813]
- UBC+UBE2D2 complex activates [this gene product] [SIGNOR; PMID 34199813]
- UBC+UBE2D3 complex activates [this gene product] [SIGNOR; PMID 34199813]
- UBC+UBE2D4 complex activates [this gene product] [SIGNOR; PMID 34199813]
- UBC+UBE2E1 complex activates [this gene product] [SIGNOR; PMID 34199813]
- UBC+UBE2E2 complex activates [this gene product] [SIGNOR; PMID 34199813]
- UBC+UBE2E3 complex activates [this gene product] [SIGNOR; PMID 34199813]
- UBC+UBE2G1 complex activates [this gene product] [SIGNOR; PMID 34199813]
- UBC+UBE2G2 complex activates [this gene product] [SIGNOR; PMID 34199813]
- UBC+UBE2H complex activates [this gene product] [SIGNOR; PMID 34199813]
- UBC+UBE2I complex activates [this gene product] [SIGNOR; PMID 34199813]
- UBC+UBE2J1 complex activates [this gene product] [SIGNOR; PMID 34199813]
- UBC+UBE2J2 complex activates [this gene product] [SIGNOR; PMID 34199813]
- UBC+UBE2K complex activates [this gene product] [SIGNOR; PMID 34199813]
- UBC+UBE2L3 complex activates [this gene product] [SIGNOR; PMID 34199813]
- UBC+UBE2L5 complex activates [this gene product] [SIGNOR; PMID 34199813]
- UBC+UBE2L6 complex activates [this gene product] [SIGNOR; PMID 34199813]
- UBC+UBE2M complex activates [this gene product] [SIGNOR; PMID 34199813]
- UBC+UBE2N complex activates [this gene product] [SIGNOR; PMID 34199813]
- UBC+UBE2NL complex activates [this gene product] [SIGNOR; PMID 34199813]
- UBC+UBE2Q1 complex activates [this gene product] [SIGNOR; PMID 34199813]
- UBC+UBE2Q2 complex activates [this gene product] [SIGNOR; PMID 34199813]
- UBC+UBE2R2 complex activates [this gene product] [SIGNOR; PMID 34199813]
- UBC+UBE2S complex activates [this gene product] [SIGNOR; PMID 34199813]
- UBC+UBE2T complex activates [this gene product] [SIGNOR; PMID 34199813]
- UBC+UBE2U complex activates [this gene product] [SIGNOR; PMID 34199813]
- UBC+UBE2V1 complex activates [this gene product] [SIGNOR; PMID 34199813]
- UBC+UBE2V2 complex activates [this gene product] [SIGNOR; PMID 34199813]
- UBC+UBE2W complex activates [this gene product] [SIGNOR; PMID 34199813]
- UBC+UBE2Z complex activates [this gene product] [SIGNOR; PMID 34199813]

Intercellular roles and location: intracellular, transmembrane, transmembrane predicted

Target: RNF148
Identifier: Q8N7C7
Protein name: RING finger protein 148